Target: LECT2
Organism: Homo sapiens
Identifier: O14960
Protein name: Leukocyte cell-derived chemotaxin-2

Regulation collected from pathway and interaction resources:
- Signalling regulators without a cited paper, each activates LECT2: CEBPA, CEBPB, CEBPD, CREBBP, CTNNB1, PIM1, SMARCA2 [Wang]
- Signalling regulators without a cited paper, each inhibits LECT2: MYB [Wang]
- CTNNB1 (Catenin beta-1) induces transcription of LECT2 [TFactS; PMID 15239100]

Intercellular roles and location: extracellular, intracellular, ligand, secreted